Biosynthesis of loonamycin A, loonamycin B, loonamycin C in Nocardiopsis flavescens

Organism: Nocardiopsis flavescens (NCBI taxon 758803)
Biosynthetic class: other ('Alkaloid')
Locus: MT371051.1, positions 4913-40693. Evidence linking the locus to the compound: Heterologous expression
Annotation: completeness unknown, quality questionable.

Compounds
loonamycin A: SMILES CO[C@H]1[C@@H](CO)O[C@@H](N2C3=C(C=CC=C3Cl)C3=C4C(=O)N(C)C(=O)C4=C4C5=CC(O[C@@H]6C[C@@H](O)[C@@H](N(C)C)CO6)=C(O)C(Cl)=C5NC4=C32)[C@H](O)[C@H]1O; database ids npatlas:NPA032309
loonamycin B: SMILES CO[C@H]1[C@@H](CO)O[C@@H](N2C3=C(C=CC=C3Cl)C3=C4C(=O)NC(=O)C4=C4C5=CC(O[C@@H]6C[C@@H](O)[C@@H](N(C)C)CO6)=C(O)C(Cl)=C5NC4=C32)[C@H](O)[C@H]1O; database ids npatlas:NPA032310
loonamycin C: SMILES CO[C@H]1[C@@H](CO)O[C@@H](N2C3=C(C=CC=C3Br)C3=C4C(=O)N(C)C(=O)C4=C4C5=CC(O[C@@H]6C[C@@H](O)[C@@H](N(C)C)CO6)=C(O)C(Br)=C5NC4=C32)[C@H](O)[C@H]1O; database ids npatlas:NPA032311

Genes, in cluster order
QJU69496.1 (530 aa, - strand): LooH. predicted role: biosynthetic, additional; domains Trp_halogenase
QJU69497.1 (482 aa, - strand): LooU. predicted role: transport
QJU69498.1 (401 aa, - strand): LooG1. predicted role: biosynthetic, additional; domains MGT
QJU69499.1 (228 aa, + strand): LooM2. predicted role: biosynthetic, additional; domain order oMT
QJU69500.1 (245 aa, - strand): LooS10. predicted role: biosynthetic, additional
QJU69501.1 (366 aa, + strand): LooS13. predicted role: biosynthetic, additional; domains DegT_DnrJ_EryC1, Aminotran_1_2
QJU69502.1 (328 aa, - strand): LooS12. predicted role: biosynthetic, additional
QJU69503.1 (433 aa, + strand): LooS8. predicted role: biosynthetic, additional
QJU69504.1 (329 aa, + strand): LooS9. predicted role: biosynthetic, additional; domain order NAD_binding_4
QJU69505.1 (175 aa, - strand): LooF. predicted role: biosynthetic, additional
QJU69506.1 (939 aa, - strand): LooR. predicted role: regulatory
QJU69507.1 (295 aa, - strand): LooP. predicted role: biosynthetic, additional; domains p450
QJU69508.1 (262 aa, - strand): LooM. predicted role: biosynthetic, additional; domain order oMT
QJU69509.1 (178 aa, - strand): SWIM zinc finger protein
QJU69510.1 (629 aa, - strand): superfamily II DNA or RNA helicase
QJU69511.1 (328 aa, - strand): LooR1
QJU69512.1 (343 aa, + strand): LooT1. predicted role: transport
QJU69513.1 (268 aa, + strand): LooT2. predicted role: transport
QJU69514.1 (442 aa, - strand): LooS14
QJU69515.1 (354 aa, - strand): LooS7. predicted role: biosynthetic, additional; domains NTP_transf_3
QJU69516.1 (396 aa, - strand): LooP1. predicted role: biosynthetic, additional; domains p450
QJU69517.1 (382 aa, - strand): LooG. predicted role: biosynthetic, additional; domains MGT
QJU69518.1 (477 aa, + strand): LooO
QJU69519.1 (1079 aa, + strand): LooD. predicted role: biosynthetic; domains indsynth
QJU69520.1 (536 aa, + strand): LooC. predicted role: biosynthetic, additional

References: PMID 32484694